Mir206 (MGI:MGI:2676881)
GO-CAM causal activity model. Organism: Mus musculus.

Annotated activities:
- Mir206 acts causally upstream of or within sensory perception of sound [PMID 23646144]
- Mir206 acts causally upstream of or within cellular response to estrogen stimulus [PMID 18791161]
- Mir206 acts causally upstream of or within cellular response to leukemia inhibitory factor [PMID 20439489]
Other statements:
- Mir206 (located in nucleus) [PMID 22000014]